# centromere protein X
KEGG ortholog K15360
Symbol: STRA13, CENPX, MHF2

Pathways
Fanconi anemia pathway (map03460)

Functional classification
KEGG Orthology (KO) > Brite Hierarchies > Protein families: genetic information processing > DNA repair and recombination proteins
DNA repair and recombination proteins > Eukaryotic type > DSBR (double strand breaks repair) > FA (Fanconi anemia) pathway > FA core complex binding factors

Genes in model organisms
Homo sapiens (human): CENPX
Mus musculus (house mouse): Cenpx
Caenorhabditis elegans (nematode): F35H10.5
Arabidopsis thaliana (thale cress): AT1G78790
Rattus norvegicus (rat): Cenpx
Danio rerio (zebrafish): cenpx
Oryza sativa japonica (Japanese rice): 4336187

References
Singh TR et al. MHF1-MHF2, a histone-fold-containing protein complex, participates in the Fanconi anemia pathway via FANCM. Mol Cell 37:879-86 (2010) doi:10.1016/j.molcel.2010.01.036
Amano M et al. The CENP-S complex is essential for the stable assembly of outer kinetochore structure. J Cell Biol 186:173-82 (2009) doi:10.1083/jcb.200903100
